MET activates PTK2 signaling

Organism: Homo sapiens
Source: Reactome R-HSA-8874081

MET receptor activates the focal adhesion kinase PTK2 (FAK1) in a process that depends on the simultaneous interaction of PTK2 with integrins and with MET. SRC is needed for PTK2 to become fully active. Activation of PTK2 is needed for HGF-induced cell motility (Beviglia et al. 1999, Parr et al. 2001, Chen and Chen 2006, Lietha et al. 2007, Chen et al. 2011, Brami-Cherrier et al. 2014).
References, PMID: 10521801, 11478803, 16782899, 17574028, 20802513, 24480479

Parent pathway: MET promotes cell motility

Steps in order:

Step 1. PTK2 binds activated MET
Inputs: HGF:p-4Y-MET dimer [plasma membrane] + PTK2 [cytosol]
Outputs: HGF:p-4Y-MET dimer:PTK2 [plasma membrane]
Positive regulators: Integrin alpha2beta1,alpha3:beta1:(collagen,laminin,fibronectin) [plasma membrane]
PTK2 (FAK1) protein tyrosine kinase binds to activated MET receptor through the interaction of the FERM domain of PTK2 and phosphorylated tyrosine residues p-Y1349 and p-Y1356 of MET (Chen and Chen 2006). HGF-mediated activation of PTK2 requires interaction of integrins with the extracellular matrix components: collagen, laminin and fibronectin. HGF-mediated activation of MET causes extensive formation of new focal adhesions that contain PTK2 (Beviglia and Kramer 1999). Paxillin may also be involved in this interaction (Parr et al. 2001).
Where:
  HGF:p-4Y-MET dimer = complex of 2 HGF dimer:p-4Y-MET
  HGF dimer:p-4Y-MET = complex of p-4Y-MET {O4'-phospho-L-tyrosine at 1234, O4'-phospho-L-tyrosine at 1235, O4'-phospho-L-tyrosine at 1349, O4'-phospho-L-tyrosine at 1356}, HGF dimer
  HGF dimer = complex of HGF(495-728), HGF(32-494)
  HGF:p-4Y-MET dimer:PTK2 = complex of HGF:p-4Y-MET dimer, PTK2
  Integrin alpha2beta1,alpha3:beta1:(collagen,laminin,fibronectin) = complex of Collagen, laminin, fibronectin, Integrin alpha2beta1,alpha3beta1
  Collagen, laminin, fibronectin = any of Collagen fibres, Laminins, Fibronectin matrix
  Collagen fibres = any of Collagen type I fibre, Collagen type II fibre, Collagen type III fibre, Collagen type V fibre, Collagen type XI fibre, Collagen type XXIV fibre, Collagen type XXVII fibre
  Laminins = any of Laminin-1, Laminin-3, Merosin, Laminin-12, Laminin-4, Laminin-6, Laminin-7, Laminin-332, Laminin-8, Laminin-9, Laminin-14, Laminin-511, Laminin-11, Laminin-522
  Laminin-1 = complex of LAMC1, LAMB1, LAMA1
  Laminin-3 = complex of LAMC1, LAMB2, LAMA1
  Merosin = complex of LAMC1, LAMB1, LAMA2
  Laminin-12 = complex of LAMC3, LAMB1, LAMA2
  Laminin-4 = complex of LAMC1, LAMB2, LAMA2
  Laminin-6 = complex of LAMC1, LAMA3, LAMB1
  Laminin-7 = complex of LAMC1, LAMA3, LAMB2
  Laminin-332 = complex of LAMC2, LAMB3, LAMA3
  Laminin-8 = complex of LAMC1, LAMB1, LAMA4
  Laminin-9 = complex of LAMC1, LAMB2, LAMA4
  Laminin-14 = complex of LAMC3, LAMB2, LAMA4
  Laminin-511 = complex of LAMC1, LAMA5, LAMB1
  Laminin-11 = complex of LAMC1, LAMA5, LAMB2
  Laminin-522 = complex of LAMC2, LAMA5, LAMB2
  Integrin alpha2beta1,alpha3beta1 = any of ITGA2:ITGB1, Integrin alpha3beta1
  ITGA2:ITGB1 = complex of ITGB1, ITGA2
  Integrin alpha3beta1 = complex of ITGB1, ITGA3(33-1051)
References, PMID: 10521801, 11478803, 16782899
Follows, from another pathway: MET dimers autophosphorylate (in MET Receptor Activation)
Followed by: step 2

Step 2. PTK2 autophosphorylates
Inputs: ATP [cytosol] + HGF:p-4Y-MET dimer:PTK2 [plasma membrane]
Outputs: ADP [cytosol] + HGF:p-4Y-MET dimer:p-Y397-PTK2 [plasma membrane]
Catalyst: HGF:p-4Y-MET dimer:PTK2 [plasma membrane], protein tyrosine kinase activity (active unit: PTK2) (EC 2.7.10.2)
Binding to activated MET promotes PTK2 (FAK1) autophosphorylation at tyrosine residue Y397, a step involved in HGF-triggered cell migration (Chen and Chen 2006). It was demonstrated that PTK2 may associate with activated MET as a homodimer and that autophosphorylation at Y397 of PTK2 may happen in trans (Brami-Cherrier et al. 2014).
Where:
  HGF:p-4Y-MET dimer:p-Y397-PTK2 = complex of p-Y397-PTK2, HGF:p-4Y-MET dimer
  p-Y397-PTK2: with O4'-phospho-L-tyrosine at 397
References, PMID: 16782899, 24480479
Followed by: step 3

Step 3. p-Y397-PTK2 binds SRC
Inputs: HGF:p-4Y-MET dimer:p-Y397-PTK2 + MyrG-p-Y419-SRC
Outputs: HGF:p-4Y-MET dimer:p-Y397-PTK2:MyrG-p-Y419-SRC
Location: plasma membrane
Phosphorylated tyrosine Y397 in the FERM domain of PTK2 (FAK1), along with an adjacent proline-rich motif, creates a docking site for the SRC kinase (Schaller et al. 1994, Xing et al. 1994, Thomas et al. 1998). It has not been specifically tested in this context whether PTK2 promotes SRC activation, and SRC is therefore represented in its active form.
Where:
  MyrG-p-Y419-SRC: with N-myristoylglycine at 2, O4'-phospho-L-tyrosine at 419
  HGF:p-4Y-MET dimer:p-Y397-PTK2:MyrG-p-Y419-SRC = complex of HGF:p-4Y-MET dimer:p-Y397-PTK2, MyrG-p-Y419-SRC
References, PMID: 8054685, 9417118, 7509446
Followed by: step 4

Step 4. MET phosphorylates PTK2
Inputs: HGF:p-4Y-MET dimer:p-Y397-PTK2:MyrG-p-Y419-SRC [plasma membrane] + ATP [cytosol]
Outputs: ADP [cytosol] + HGF:p-4Y-MET dimer:p-Y194,Y397-PTK2:MyrG-p-Y419-SRC [plasma membrane]
Catalyst: HGF:p-4Y-MET dimer:p-Y397-PTK2:MyrG-p-Y419-SRC [plasma membrane], protein tyrosine kinase activity (active unit: HGF:p-4Y-MET dimer) (EC 2.7.10.2)
Activated MET phosphorylates PTK2 (FAK1) at tyrosine residue Y194. Phosphorylation of PTK2 at Y194 facilitates SRC-mediated phosphorylation of PTK2 at Y577, but it has not been tested whether MET-mediated phosphorylation precedes SRC binding. MET may also phosphorylate PTK2 at Y5, although no functional significance of Y5 phosphorylation has been demonstrated. Activated EGFR and PDGFR can also phosphorylate PTK2 at Y5 and Y194 (Chen et al. 2011).
Where:
  HGF:p-4Y-MET dimer:p-Y194,Y397-PTK2:MyrG-p-Y419-SRC = complex of HGF:p-4Y-MET dimer:p-Y194,Y397-PTK2, MyrG-p-Y419-SRC
  HGF:p-4Y-MET dimer:p-Y194,Y397-PTK2 = complex of p-Y194,Y397-PTK2, HGF:p-4Y-MET dimer
  p-Y194,Y397-PTK2: with O4'-phospho-L-tyrosine at 397, O4'-phospho-L-tyrosine at 194
References, PMID: 20802513
Followed by: step 5

Step 5. SRC phosphorylates PTK2
Inputs: 2 ATP [cytosol] + HGF:p-4Y-MET dimer:p-Y194,Y397-PTK2:MyrG-p-Y419-SRC [plasma membrane]
Outputs: HGF:p-4Y-MET dimer:p-Y194,Y397,Y576,Y577-PTK2:MyrG-p-Y419-SRC [plasma membrane] + 2 ADP [cytosol]
Catalyst: HGF:p-4Y-MET dimer:p-Y194,Y397-PTK2:MyrG-p-Y419-SRC [plasma membrane], protein tyrosine kinase activity (active unit: MyrG-p-Y419-SRC) (EC 2.7.10.2)
SRC phosphorylates PTK2 (FAK1) at tyrosine residues Y576 and Y577 in the activation loop of PTK2. Phosphorylation of PTK2 at Y576 and Y577 is required for the full catalytic activity of PTK2 (Calelb et al. 1995, Lietha et al. 2007) and is facilitated by MET-mediated phosphorylation of PTK2 at Y194. MET is able to phosphorylate PTK2 at Y576 and Y577 in vitro, in the absence of SRC (Chen et al. 2011).
Where:
  HGF:p-4Y-MET dimer:p-Y194,Y397,Y576,Y577-PTK2:MyrG-p-Y419-SRC = complex of HGF:p-4Y-MET dimer:p-Y194,Y397,Y576,Y577-PTK2, MyrG-p-Y419-SRC
  HGF:p-4Y-MET dimer:p-Y194,Y397,Y576,Y577-PTK2 = complex of HGF:p-4Y-MET dimer, p-Y194,Y397,Y576,Y577-PTK2
  p-Y194,Y397,Y576,Y577-PTK2: with O4'-phospho-L-tyrosine at 397, O4'-phospho-L-tyrosine at 194, O4'-phospho-L-tyrosine at 577, O4'-phospho-L-tyrosine at 576
References, PMID: 7529876, 17574028, 20802513

Genes (18): HGF, ITGA2, ITGA3, ITGB1, LAMA1, LAMA2, LAMA3, LAMA4, LAMA5, LAMB1, LAMB2, LAMB3, LAMC1, LAMC2, LAMC3, MET, PTK2, SRC